Biosynthesis of asperterpenoid A in Talaromyces wortmannii

Organism: Talaromyces wortmannii (NCBI taxon 28567)
Biosynthetic class: terpene
Locus: MK140602.1
Annotation: completeness unknown, quality questionable.

Compounds
asperterpenoid A

Genes, in cluster order
aspA (AZQ56742.1; 493 aa, - strand): cytochrome P450. predicted role: biosynthetic, additional; domains p450
aspB (AZQ56743.1; 498 aa, - strand): cytochrome P450. predicted role: biosynthetic, additional; domains p450
aspC (AZQ56744.1; 754 aa, + strand): sesterterpene synthase. predicted role: biosynthetic; domains Terpene_synth_C

References: PMID 30548032